1-phenyl-2-(1-pyrrolidinyl)-1-pentanone
Rattus norvegicus, Comparative Toxicogenomics Database, MeSH C000592273

1-phenyl-2-(1-pyrrolidinyl)-1-pentanone affects the expression of protein:
- Ccl2, Il1a, Il1b, Il6, Tnf (PMID 34742947)
